Asialoglycoprotein receptor 1 (gene ASGR1, UniProt Q32KM0, BMDBP02039)

Organism: Bos taurus
Type: enzyme
General function: Involved in protein homodimerization activity

Associated metabolites
Sucrose